EC 2.4.1.13: sucrose synthase (BRENDA) (part 10 of 11)

Cloning (continued):
- gene sus5, quantitative expression analysism, genotyping and phenotype-genotype relationship at different environmental conditions; Arabidopsis thaliana [Santaniello 2014]
- gene SUS6, expression analysis in various rice tissues using real-time quantitative RT-PCR; Oryza sativa [Hirose 2008]
- gene sus6, quantitative expression analysism, genotyping and phenotype-genotype relationship at different environmental conditions; Arabidopsis thaliana [Santaniello 2014]
- gene SuSy, quantitative real-time PCR in wild-type and transgenic plant leaves; Populus alba x Populus grandidentata [Coleman 2009]
- gene SuSyAc, phylogenetic analysis, recombinant expression of C-terminally His6-tagged enzyme in Escherichia coli strain BL21(DE3); Acidithiobacillus caldus [Diricks 2015]
- gene SuSyDa, phylogenetic analysis, recombinant expression of C-terminally His6-tagged enzyme in Escherichia coli strain BL21(DE3); Denitrovibrio acetiphilus [Diricks 2015]
- gene SuSyMr, phylogenetic analysis, recombinant expression of C-terminally His6-tagged enzyme in Escherichia coli strain BL21(DE3); Melioribacter roseus [Diricks 2015]
- gene SuSyNe, phylogenetic analysis, recombinant expression of C-terminally His6-tagged enzyme in Escherichia coli strain BL21(DE3); Nitrosomonas europaea [Diricks 2015]
- genotyping of wild-type and thermotolerant lines; Cicer arietinum [Kaur 2009]
- isoforms Sus1-3; Pisum sativum [Barratt 2001]
- Nicotiana tabacum cv. xanthi.transgenic plants expressing either gene under the control of a tandem repeat cauliflower mosaic virus 35S promoter (2*35S) or a xylem-localized 4CL promoter (4-coumarate:CoA ligase) are generated. SuSy has the potential to increase overall plant growth and thus increase the total cellulose yield attainable from an individual plant; Gossypium hirsutum [Coleman 2006]
- overexpression of SuSy in transgenic plants; Solanum tuberosum [Baroja-Fernandez 2009]
- overexpression of the Gossypium hirsutum SuSy gene under control of two promoters in hybrid poplar Populus alba x grandidentata leading to significantly increased SuSy enzyme activity in developing xylem and to increased secondary cell wall cellulose content; Gossypium hirsutum [Coleman 2009]
- production of recombinant His6-SUS2 protein (rSUS2) in Escherichia coli; Zea mays [Duncan 2006]
- recombinant overexpression in leaves of Nicotiana tabacum cv. SR1 plants via transfection with Agrobacterium tumefaciens strain GV3013; Arabidopsis thaliana [Nguyen 2016]
- sus3, recombinant expression of wild-type and mutant enzymes in Pichia pastoris; Oryza sativa [Huang 2016]
- the gene is artificially synthesized for optimal recombinant expression in Escherichia coli strain Tuner (DE3); Thermosynechococcus vestitus [Figueroa 2013]

Purification:
- 2 isozymes: SS1 and SS2; Zea mays [Echt 1985]
- 2 isozymes: SS1 and SS2, partial; Cucumis sativus [Gross 1982]
- 3 isozymes, heterotetramers of ss1, SS2 subunits; Oryza sativa [Huang 1998]
- ammonium sulfate precipitation, DEAE-cellulose column chromatography, and Sephadex G-100 gel filtration; Triticum aestivum [Verma 2018]
- anion exchange chromatography; Solanum tuberosum, Anabaena sp. [Schmoelzer 2016]
- at least 3 isozymes; Pisum sativum [Sung 1977]
- gel filtration; Vigna radiata [Schmoelzer 2016]
- His tag affinity chromatography; Acidithiobacillus caldus [Gutmann 2017, Trobo-Maseda 2020]
- isoform SuSy1 and SuSy2; Nicotiana tabacum [Matic 2004]
- isolation of corresponding mRNA; Zea mays [Wöstemeyer 1981]
- native enzyme from roots partially by dialysis and ultracentrifugation; Cucumis sativus [Wang 2014]
- native enzyme partially by anion exchange chromatography; Vigna angularis [Fujii 2010]
- native enzyme partially by cation exchange chromatography; Cicer arietinum [Kumar 2009]
- native enzyme partially by gel filtration; Pisum sativum [Nikitin 2010]
- native enzyme partially by gel filtration, ammonium sulfate fractionation, and dialysis; Prunus persica [Wang 2009]
- Ni-NTA column chromatography; Pisum sativum, Zea mays, Arabidopsis thaliana, Nitrosomonas europaea, Thermosynechococcus vestitus, Acidithiobacillus caldus, Glycine max, Glycyrrhiza uralensis [Schmoelzer 2016, Pei 2019, Zhang 2019, Diricks 2017]
- no isozymes detected by isoelectric focusing; Oryza sativa [Elling 1993]
- partial; Triticum aestivum, Tetradesmus obliquus, Chlorella vulgaris, Vicia faba [Larsen 1986, Duran 1977, Ross 1992]
- partial, 2 isozymes; Helianthus tuberosus [Wolosiuk 1971]
- recombinant; Arachnis hookeriana x Ascocenda Madame Kenny [Li 2004]
- recombinant C-terminally His6-tagged enzyme from Escherichia coli strain BL21(DE3) by nickel affinity chromatography; Denitrovibrio acetiphilus, Melioribacter roseus, Nitrosomonas europaea, Acidithiobacillus caldus [Diricks 2015]
- recombinant His-tagged enzyme from Escherichia coli strain BL21(DE3) by nickel affinity chromatography and gel filtration to homogeneity; Nitrosomonas europaea [Wu 2015]
- recombinant wild-type and mutant enzymes 450fold from Escherichia coli and 25fold from Saccharomyces cerevisiae by ion exchange and immobilized metal affinity chromatography, and gel filtration; Solanum tuberosum [Sauerzapfe 2008]
- recombinant wild-type and mutant enzymes from Pichia pastris by ammonium sulfate fractionation, anion exchange chromatography, and gel filtration; Oryza sativa [Huang 2016]
- Strep tag affinity chromatography; Glycine max [Gutmann 2017]
- Strep-Tactin column chromatography; Glycine max [Schmoelzer 2016]

Application:
- agriculture (sucrose synthase is a good physiological indicator for use in breeding for improved seed size in chickpea); Cicer arietinum [Kumar 2009]
- synthesis (mutant S31D and the engineered Stevia glycosyltransferase UGT76G1 in a one-pot two-enzyme reaction at 10% DMSO transform 50 g/l rebaudioside E into 51.06 g/l rebaudioside M in 57 h by batch feeding, with a yield of 76.48%); Micractinium conductrix [Chen 2023]
- synthesis a biocatalytic cascade of polyphosphate kinase and sucrose synthase is developed for synthesis of nucleotide-activated derivatives of glucose; Glycine max, Acidithiobacillus caldus [Kulmer 2017]

Names used:
- AcSuSy; Acidithiobacillus caldus [Kulmer 2017]
- CaSUS1; Coffea arabica [Geromel 2006]
- CaSUS2; Coffea arabica [Geromel 2006]
- CsSUS3; Cucumis sativus [Wang 2014]
- GmSuSy; Glycine max [Kulmer 2017]
- LjSUS3 (accounts for more than 60% of the total SUS transcripts); Lotus japonicus [Horst 2007]
- Msus1; Arachnis hookeriana x Ascocenda Madame Kenny [Li 2004]
- MtSucS1; Medicago truncatula [Baier 2007]
- mtSUS; Zea mays [Subbaiah 2006]
- PsnSuSy2; Populus simonii x Populus nigra [Wei 2015]
- RSuS3; Oryza sativa [Huang 2016]
- SBSS1; Beta vulgaris [Klotz 2008]
- SBSS2; Beta vulgaris [Haagenson 2006, Klotz 2008]
- SH1; Zea mays [Subbaiah 2006]
- SH1 (two isoforms of sucrose synthase(SH1 and SUS1) are encoded by the Shrunken1 (Sh1) and Sucrose synthase1 (Sus1)); Zea mays [Sturm 1999]
- SS1; Beta vulgaris, Fragaria x ananassa [Fugate 2019, Zhao 2017]
- SS2; Beta vulgaris [Fugate 2019]
- StSUS4; Zea mays, Solanum tuberosum [Li 2013]
- sucrose synthase; Arabidopsis thaliana, Triticum aestivum, Cucumis sativus [Siddique 2009, Dai 2010, Hu 2009]
- sucrose synthase 1; Solanum tuberosum, Zea mays, Arabidopsis thaliana [Roemer 2003, Römer 2004, Hardin 2006, Sauerzapfe 2008, Abid 2009]
- sucrose synthase 2; Arabidopsis thaliana [Abid 2009]
- sucrose synthase 3; Cucumis sativus, Solanum tuberosum [Wang 2014, Daloso 2016]
- sucrose synthase 4; Solanum tuberosum [Munoz 2005]
- Sus; Zea mays, Arabidopsis thaliana, Nicotiana tabacum, Gossypium hirsutum, Citrus x paradisi, Solanum lycopersicum, Solanum tuberosum, Daucus carota, Pisum sativum, Oryza sativa, Glycine max, Fragaria x ananassa [Hardin 2004, Fallahi 2008, Persia 2008, Ruan 2008, Abid 2009, Hirose 2008, Pei 2020, Pei 2019, Fan 2019, Zhao 2017]
- SUS-SH1; Zea mays [Duncan 2006]
- SUS1; Zea mays, Arabidopsis thaliana, Ricinus communis, Oryza sativa, Oryza sativa Japonica Group [Kladnik 2004, Subbaiah 2006, Duncan 2006, Hardin 2006, Duncan 2007, Zheng 2011, Nguyen 2016, Cabello 2014, Santaniello 2014, Fedosejevs 2018, Fan 2019, Huang 2025]
- SUS1 (isoform); Beta vulgaris, Pisum sativum, Solanum tuberosum, Arabidopsis thaliana, Pyrus pyrifolia, Glycyrrhiza uralensis [Schmoelzer 2016, Zhang 2019]
- SUS1 (two isoforms of sucrose synthase(SH1 and SUS1) are encoded by the Shrunken1 (Sh1) and Sucrose synthase1 (Sus1)); Zea mays [Sturm 1999]
- SUS2; Zea mays, Arabidopsis thaliana, Oryza sativa [Duncan 2006, Nguyen 2016, Cabello 2014, Santaniello 2014, Fan 2019]
- SUS2 (isoform); Beta vulgaris, Pisum sativum, Pyrus pyrifolia, Glycyrrhiza uralensis [Schmoelzer 2016, Zhang 2019]
- SUS3; Arabidopsis thaliana, Oryza sativa, Solanum tuberosum [Nguyen 2016, Cabello 2014, Santaniello 2014, Fan 2019, Berahim 2019, Daloso 2016]
- SUS3 (isoform); Pisum sativum, Arabidopsis thaliana [Schmoelzer 2016]
- sus4; Solanum tuberosum, Arabidopsis thaliana, Oryza sativa [Munoz 2005, Nguyen 2016, Cabello 2014, Santaniello 2014, Fan 2019]
- sus4 (isoform); Solanum tuberosum, Arabidopsis thaliana [Schmoelzer 2016]
- SUS5; Arabidopsis thaliana, Oryza sativa [Nguyen 2016, Cabello 2014, Santaniello 2014, Fan 2019]
- SUS6; Arabidopsis thaliana, Oryza sativa [Nguyen 2016, Cabello 2014, Santaniello 2014, Fan 2019]
- SUS6 (isoform); Arabidopsis thaliana [Schmoelzer 2016]
- SuSy; Saccharum sp., Beta vulgaris, Saccharum officinarum, Nicotiana tabacum, Triticum aestivum, Malus domestica, Gossypium hirsutum, Solanum tuberosum, Pisum sativum, Cajanus cajan, Populus alba x Populus grandidentata, Prunus persica, Vicia faba, Denitrovibrio acetiphilus, Melioribacter roseus, Nitrosomonas europaea, Acidithiobacillus caldus, Arabidopsis thaliana, Zea mays, Populus simonii x Populus nigra, Hordeum vulgare, Vigna radiata, Helianthus tuberosus, Oryza sativa, Manihot esculenta, Anabaena sp., Ipomoea batatas, Pyrus pyrifolia, Thermosynechococcus vestitus, Glycine max, Solanum chmielewskii, Actinidia deliciosa, Plantago ovata [Schäfer 2004a, Etxeberria 2003, Schafer 2005, Schäfer 2004b, Matic 2004, Albrecht 2003, Zhou 2006, Coleman 2006, Munoz 2005, Yarnes 2009, Baroja-Fernandez 2009, Kumutha 2008, Coleman 2009, Wang 2009, Dai 2010, Polit 2012, Diricks 2015, Nguyen 2016, Li 2013, Wei 2015, Lemmerer 2016, Schmoelzer 2016, Schmoelzer 2017, Gutmann 2017, Trobo-Maseda 2020]
- SuSy; further papers [Chen 2017, Bansal 2018, Diricks 2017]
- SuSy1; Solanum tuberosum, Medicago truncatula [Römer 2004, Wienkoop 2008, Sauerzapfe 2008]
- SuSy1 (isoform); Arabidopsis thaliana [Yao 2020]
- SuSy2; Medicago truncatula [Wienkoop 2008]
- SuSy2 (isoform); Arabidopsis thaliana [Yao 2020]
- SuSy3 (isoform); Arabidopsis thaliana [Yao 2020]
- SuSy4 (isoform); Arabidopsis thaliana [Yao 2020]
- SuSy5 (isoform); Arabidopsis thaliana [Yao 2020]
- SuSy6 (isoform); Arabidopsis thaliana [Yao 2020]
- SuSyAc; Acidithiobacillus caldus [Diricks 2015]
- SuSyDa; Denitrovibrio acetiphilus [Diricks 2015]
- SuSyI; Beta vulgaris [Klotz 2003]
- SuSyII; Beta vulgaris [Klotz 2003]
- SuSyMr; Melioribacter roseus [Diricks 2015]
- SuSyNe; Nitrosomonas europaea [Diricks 2015]
- UDP-D-Glc:D-Fru 2-alpha-glucosyltransferase; Prunus persica [Wang 2009]
- UDP-glucose:D-fructose 2-alpha-D-glucosyltransferase; Saccharum sp. [Schäfer 2004a]

References:
[Larsen 1986] Larsen, A.E.; Salerno, G.L.; Pontis, G. Sucrose synthase from wheat leaves. Comparison with the wheat germ enzyme (1986), Physiol. Plant., 67, 37-42.
[Sung 1977] Sung, H.Y.; Su, J.C. Sucrose synthetase. II. Sucrose synthetase isozymes of pea seedlings - purification and general properties (1977), J. Chin. Biochem. Soc., 6, 22-37.
[Duran 1977] Duran, W.R.; Pontis, H.G. Sucrose metabolism in green algae. I. The presence of sucrose synthetase and sucrose phosphate synthetase (1977), Mol. Cell. Biochem., 16, 149-152.
[Elling 1993] Elling, L.; Kula, M.R. Purification of sucrose synthase from rice and its protein-chemical characterization (1993), J. Biotechnol., 29, 277-286.
[Wöstemeyer 1981] Wöstemeyer, J.; Behrens, U.; Merckelbach, A.; Muller, M.; Starlinger, P. Translation of Zea mays endosperm sucrose-synthase mRNA in vitro (1981), Eur. J. Biochem., 114, 39-44.
[Wolosiuk 1971] Wolosiuk, R.W.; Pontis, H.G. Evidence of the existence of two isoforms of sucrose synthetase (1971), FEBS Lett., 16, 237-240.
[Echt 1985] Echt, C.S.; Chourey, P.S. A comparison of two sucrose synthetase isozymes from normal and shrunken-1 maize (1985), Plant Physiol., 79, 530-536.
[Gross 1982] Gross, K.C.; Pharr, D.M. Cucumber fruit sucrose synthetase isozymes (1982), Phytochemistry, 21, 1241-1244.
[Ross 1992] Ross, H.A.; Davies, H.V. Purification and characterization of sucrose synthase from the cotyledons of Vicia faba L. (1992), Plant Physiol., 100, 1008-1013.
[Barratt 2001] Barratt, D.H.; Barber, L.; Kruger, N.J.; Smith, A.M.; Wang, T.L.; Martin, C. Multiple, distinct isoforms of sucrose synthase in pea (2001), Plant Physiol., 127, 655-664.
[Huang 1998] Huang, D.Y.; Wang, A.Y. Purification and characterization of sucrose synthase isozymes from etiolated rice seedlings (1998), Biochem. Mol. Biol. Int., 46, 107-113.
[Roemer 2003] Roemer, U.; Rupprath, C.; Elling, L. The donor substrate spectrum of recombinant sucrose synthase 1 from potato for the synthesis of sucrose analogs (2003), Adv. Synth. Catal., 345, 684-686.
[Kladnik 2004] Kladnik, A.; Vilhar, B.; Chourey, P.S.; Dermastia, M. Sucrose synthase isozyme SUS1 in the maize root cap is preferentially localized in the endopolyploid outer cells (2004), Can. J. Bot., 82, 96-103.
[Schäfer 2004a] Schäfer, W.E.; Rohwer, J.M.; Botha, F.C. A kinetic study of sugarcane sucrose synthase (2004), Eur. J. Biochem., 271, 3971-3977.
[Römer 2004] Römer, U.; Schrader, H.; Gunther, N.; Nettelstroth, N.; Frommer, W.B.; Elling, L. Expression, purification and characterization of recombinant sucrose synthase 1 from Solanum tuberosum L. for carbohydrate engineering (2004), J. Biotechnol., 107, 135-149.
[Etxeberria 2003] Etxeberria, E.; Gonzalez, P. Evidence for a tonoplast-associated form of sucrose synthase and its potential involvement in sucrose mobilization from the vacuole (2003), J. Exp. Bot., 54, 1407-1414.
[Li 2004] Li, C.R.; Zhang, X.B.; Huang, C.H.; Hew, C.S. Cloning, characterization and tissue specific expression of a sucrose synthase gene from tropical epiphytic CAM orchid Mokara Yellow (2004), J. Plant Physiol., 161, 87-94.
[Schafer 2005] Schafer, W.E.; Rohwer, J.M.; Botha, F.C. Partial purification and characterisation of sucrose synthase in sugarcane (2005), J. Plant Physiol., 162, 11-20.
[Schäfer 2004b] Schäfer, W.E.; Rohwer, J.M.; Botha, F.C. Protein-level expression and localization of sucrose synthase in the sugarcane culm (2004), Physiol. Plant., 121, 187-195.
[Klotz 2003] Klotz, K.L.; Finger, F.L.; Shelver, W.L. Characterization of two sucrose synthase isoforms in sugar beet root (2003), Plant Physiol. Biochem., 41, 107-115.
[Hardin 2004] Hardin, S.C.; Huber, S.C. Proteasome activity and the post-translational control of sucrose synthase stability in maize leaves (2004), Plant Physiol. Biochem., 42, 197-208.
[Matic 2004] Matic, S.; Akerlund, H.E.; Everitt, E.; Widell, S. Sucrose synthase isoforms in cultured tobacco cells (2004), Plant Physiol. Biochem., 42, 299-306.
[Albrecht 2003] Albrecht, G.; Mustroph, A. Localization of sucrose synthase in wheat roots: increased in situ activity of sucrose synthase correlates with cell wall thickening by cellulose deposition under hypoxia (2003), Planta, 217, 252-260.
[Subbaiah 2006] Subbaiah, C.C.; Palaniappan, A.; Duncan, K.; Rhoads, D.M.; Huber, S.C.; Sachs, M.M. Mitochondrial localization and putative signaling function of sucrose synthase in maize (2006), J. Biol. Chem., 281, 15625-15635.
[Geromel 2006] Geromel, C.; Ferreira, L.P.; Guerreiro, S.M.; Cavalari, A.A.; Pot, D.; Pereira, L.F.; Leroy, T.; Vieira, L.G.; Mazzafera, P.; Marraccini, P. Biochemical and genomic analysis of sucrose metabolism during coffee (Coffea arabica) fruit development (2006), J. Exp. Bot., 57, 3243-3258.
[Zhou 2006] Zhou, R.; Cheng, L.; Dandekar, A.M. Down-regulation of sorbitol dehydrogenase and up-regulation of sucrose synthase in shoot tips of the transgenic apple trees with decreased sorbitol synthesis (2006), J. Exp. Bot., 57, 3647-3657.
[Haagenson 2006] Haagenson, D.M.; Klotz, K.L.; McGrath, J.M. Sugarbeet sucrose synthase genes differ in organ-specific and developmental expression (2006), J. Plant Physiol., 163, 102-106.
[Coleman 2006] Coleman, H.D.; Ellis, D.D.; Gilbert, M.; Mansfield, S.D. Up-regulation of sucrose synthase and UDP-glucose pyrophosphorylase impacts plant growth and metabolism (2006), Plant Biotechnol. J., 4, 87-101.
[Munoz 2005] Munoz, F.J.; Baroja-Fernandez, E.; Moran-Zorzano, M.T.; Viale, A.M.; Etxeberria, E.; Alonso-Casajus, N.; Pozueta-Romero, J. Sucrose synthase controls both intracellular ADP glucose levels and transitory starch biosynthesis in source leaves (2005), Plant Cell Physiol., 46, 1366-1376.
[Duncan 2006] Duncan, K.A.; Hardin, S.C.; Huber, S.C. The three maize sucrose synthase isoforms differ in distribution, localization, and phosphorylation (2006), Plant Cell Physiol., 47, 959-971.
[Hardin 2006] Hardin, S.C.; Duncan, K.A.; Huber, S.C. Determination of structural requirements and probable regulatory effectors for membrane association of maize sucrose synthase 1 (2006), Plant Physiol., 141, 1106-1119.
[Sturm 1999] Sturm, A.; Tang, G.Q. The sucrose-cleaving enzymes of plants are crucial for development, growth and carbon partitioning (1999), Trends Plant Sci., 4, 401-407.
[Fallahi 2008] Fallahi, H.; Scofield, G.N.; Badger, M.R.; Chow, W.S.; Furbank, R.T.; Ruan, Y.L. Localization of sucrose synthase in developing seed and siliques of Arabidopsis thaliana reveals diverse roles for SUS during development (2008), J. Exp. Bot., 59, 3283-3295.
[Wienkoop 2008] Wienkoop, S.; Larrainzar, E.; Glinski, M.; Gonzalez, E.M.; Arrese-Igor, C.; Weckwerth, W. Absolute quantification of Medicago truncatula sucrose synthase isoforms and N-metabolism enzymes in symbiotic root nodules and the detection of novel nodule phosphoproteins by mass spectrometry (2008), J. Exp. Bot., 59, 3307-3315.
[Klotz 2008] Klotz, K.L.; Haagenson, D.M. Wounding, anoxia and cold induce sugarbeet sucrose synthase transcriptional changes that are unrelated to protein expression and activity (2008), J. Plant Physiol., 165, 423-434.
[Duncan 2007] Duncan, K.A.; Huber, S.C. Sucrose synthase oligomerization and F-actin association are regulated by sucrose concentration and phosphorylation (2007), Plant Cell Physiol., 48, 1612-1623.
[Horst 2007] Horst, I.; Welham, T.; Kelly, S.; Kaneko, T.; Sato, S.; Tabata, S.; Parniske, M.; Wang, T.L. TILLING mutants of Lotus japonicus reveal that nitrogen assimilation and fixation can occur in the absence of nodule-enhanced sucrose synthase (2007), Plant Physiol., 144, 806-820.
[Baier 2007] Baier, M.C.; Barsch, A.; Kuester, H.; Hohnjec, N. Antisense repression of the Medicago truncatula nodule-enhanced sucrose synthase leads to a handicapped nitrogen fixation mirrored by specific alterations in the symbiotic transcriptome and metabolome (2007), Plant Physiol., 145, 1600-1618.
[Persia 2008] Persia, D.; Cai, G.; Del Casino, C.; Faleri, C.; Willemse, M.T.; Cresti, M. Sucrose synthase is associated with the cell wall of tobacco pollen tubes (2008), Plant Physiol., 147, 1603-1618.
[Siddique 2009] Siddique, S.; Endres, S.; Atkins, J.M.; Szakasits, D.; Wieczorek, K.; Hofmann, J.; Blaukopf, C.; Urwin, P.E.; Tenhaken, R.; Grundler, F.M.; Kreil, D.P.; Bohlmann, H. Myo-inositol oxygenase genes are involved in the development of syncytia induced by Heterodera schachtii in Arabidopsis roots (2009), New Phytol., 184, 457-472.
[Kumar 2009] Kumar, A.; Turner, N. Growth and sucrose synthase activity of developing chickpea (Cicer arietinum L.) seeds under field conditions (2009), Aust. J. Crop Sci., 3, 20-27.
[Sauerzapfe 2008] Sauerzapfe, B.; Engels, L.; Elling, L. Broadening the biocatalytic properties of recombinant sucrose synthase 1 from potato (Solanum tuberosum L.) by expression in Escherichia coli and Saccharomyces cerevisiae (2008), Enzyme Microb. Technol., 43, 289-296.
[Ruan 2008] Ruan, Y.; Llewellyn, D.; Liu, Q.; Xu, S.; Wu, L.; Wang, L.; Furbank, R. Expression of sucrose synthase in the developing endosperm is essential for early seed development in cotton (2008), Funct. Plant Biol., 35, 382-393.
[Abid 2009] Abid, G.; Silue, S.; Muhovski, Y.; Jacquemin, J.M.; Toussaint, A.; Baudoin, J.P. Role of myo-inositol phosphate synthase and sucrose synthase genes in plant seed development (2009), Gene, 439, 1-10.
[Kaur 2009] Kaur, S.; Gupta, A.; Kaur, N.; Sandhu, J.; Gupta, S. Antioxidative enzymes and sucrose synthase contribute to cold stress tolerance in chickpea (2009), J. Agron. Crop Sci., 195, 393-397.
[Yarnes 2009] Yarnes, S.; Sengupta-Gopalan, C. Sucrose synthase levels do not limit or regulate carbon transfer in the arbuscular mycorrhizal symbiosis (2009), J. Plant Interact., 4, 113-117.
[Baroja-Fernandez 2009] Baroja-Fernandez, E.; Munoz, F.J.; Montero, M.; Etxeberria, E.; Sesma, M.T.; Ovecka, M.; Bahaji, A.; Ezquer, I.; Li, J.; Prat, S.; Pozueta-Romero, J. Enhancing sucrose synthase activity in transgenic potato (Solanum tuberosum L.) tubers results in increased levels of starch, ADPglucose and UDPglucose and total yield (2009), Plant Cell Physiol., 50, 1651-1662.
[Fujii 2010] Fujii, S.; Hayashi, T.; Mizuno, K. Sucrose synthase is an integral component of the cellulose synthesis machinery (2010), Plant Cell Physiol., 51, 294-301.
[Hirose 2008] Hirose, T.; Scofield, G.; Terao, T. An expression analysis profile for the entire sucrose synthase gene family in rice (2008), Plant Sci., 174, 534-543.
[Kumutha 2008] Kumutha, D.; Sairam, R.; Ezhilmathi, K.; Chinnusamy, V.; Meena, R. Effect of waterlogging on carbohydrate metabolism in pigeon pea (Cajanus cajan L.): Upregulation of sucrose synthase and alcohol dehydrogenase (2008), Plant Sci., 175, 706-716.
[Coleman 2009] Coleman, H.D.; Yan, J.; Mansfield, S.D. Sucrose synthase affects carbon partitioning to increase cellulose production and altered cell wall ultrastructure (2009), Proc. Natl. Acad. Sci. USA, 106, 13118-13123.
[Wang 2009] Wang, X.; Huang, W.; Zhan, J. Effects of low light on phloem ultrastructure and subcellular localization of sucrose synthase in Prunus persica L. var. nectarina Ait. fruit (2009), Russ. J. Plant Physiol., 56, 462-469.
[Nikitin 2010] Nikitin, A.; Bruskova, R.; Andreeva, T.; Izmailov, S. Effect of ammonia on sucrose synthase in pea roots (2010), Russ. J. Plant Physiol., 57, 69-73.
[Dai 2010] Dai, Z. Activities of enzymes involved in starch synthesis in wheat grains differing in starch content (2010), Russ. J. Plant Physiol., 57, 74-78.
[Hu 2009] Hu, L.; Meng, F.; Wang, S.; Sui, X.; Li, W.; Wei, Y.; Sun, J.; Zhang, Z. Changes in carbohydrate levels and their metabolic enzymes in leaves, phloem sap and mesocarp during cucumber (Cucumis sativus L.) fruit development (2009), Sci. Hortic., 121, 131-137.
[Zheng 2011] Zheng, Y.; Anderson, S.; Zhang, Y.; Garavito, R.M. The structure of sucrose synthase-1 from Arabidopsis thaliana and its functional implications (2011), J. Biol. Chem., 286, 36108-36118.
[Polit 2012] Polit, J.T.; Ciereszko, I. Sucrose synthase activity and carbohydrates content in relation to phosphorylation status of Vicia faba root meristems during reactivation from sugar depletion (2012), J. Plant Physiol., 169, 1597-1606.
[Diricks 2015] Diricks, M.; De Bruyn, F.; Van Daele, P.; Walmagh, M.; Desmet, T. Identification of sucrose synthase in nonphotosynthetic bacteria and characterization of the recombinant enzymes (2015), Appl. Microbiol. Biotechnol., 99, 8465-8474.
[Figueroa 2013] Figueroa, C.; Asencion Diez, M.; Kuhn, M.; McEwen, S.; Salerno, G.; Iglesias, A.; Ballicora, M. The unique nucleotide specificity of the sucrose synthase from Thermosynechococcus elongatus (2013), FEBS Lett., 587, 165-169.
[Nguyen 2016] Nguyen, Q.; Luan, S.; Wi, S.; Bae, H.; Lee, D.; Bae, H. Pronounced phenotypic changes in transgenic tobacco plants overexpressing sucrose synthase may reveal a novel sugar signaling pathway (2016), Front. Plant Sci., 6, 1216.
[Wu 2015] Wu, R.; Asencion Diez, M.D.; Figueroa, C.M.; Machtey, M.; Iglesias, A.A.; Ballicora, M.A.; Liu, D. The crystal structure of Nitrosomonas europaea sucrose synthase reveals critical conformational changes and insights into sucrose metabolism in prokaryotes (2015), J. Bacteriol., 197, 2734-2746.
[Cabello 2014] Cabello, S.; Lorenz, C.; Crespo, S.; Cabrera, J.; Ludwig, R.; Escobar, C.; Hofmann, J. Altered sucrose synthase and invertase expression affects the local and systemic sugar metabolism of nematode-infected Arabidopsis thaliana plants (2014), J. Exp. Bot., 65, 201-212.
[Santaniello 2014] Santaniello, A.; Loreti, E.; Gonzali, S.; Novi, G.; Perata, P. A reassessment of the role of sucrose synthase in the hypoxic sucrose-ethanol transition in Arabidopsis (2014), Plant Cell Environ., 37, 2294-2302.
[Wang 2014] Wang, H.; Sui, X.; Guo, J.; Wang, Z.; Cheng, J.; Ma, S.; Li, X.; Zhang, Z. Antisense suppression of cucumber (Cucumis sativus L.) sucrose synthase 3 (CsSUS3) reduces hypoxic stress tolerance (2014), Plant Cell Environ., 37, 795-810.
[Li 2013] Li, J.; Baroja-Fernandez, E.; Bahaji, A.; Munoz, F.J.; Ovecka, M.; Montero, M.; Sesma, M.T.; Alonso-Casajus, N.; Almagro, G.; Sanchez-Lopez, A.M.; Hidalgo, M.; Zamarbide, M.; Pozueta-Romero, J. Enhancing sucrose synthase activity results in increased levels of starch and ADP-glucose in maize (Zea mays L.) seed endosperms (2013), Plant Cell Physiol., 54, 282-294.
[Huang 2016] Huang, Y.C.; Hsiang, E.C.; Yang, C.C.; Wang, A.Y. New insight into the catalytic properties of rice sucrose synthase (2016), Plant Mol. Biol., 90, 127-135.
[Wei 2015] Wei, Z.; Qu, Z.; Zhang, L.; Zhao, S.; Bi, Z.; Ji, X.; Wang, X.; Wei, H. Overexpression of poplar xylem sucrose synthase in tobacco leads to a thickened cell wall and increased height (2015), PLoS ONE, 10, e0120669.
[Lemmerer 2016] Lemmerer, M.; Schmölzer, K.; Gutmann, A.; Nidetzky, B. Downstream processing of nucleoside-diphospho-sugars from sucrose synthase reaction mixtures at decreased solvent consumption (2016), Adv. Synth. Catal., 358, 3113-3122 .
[Pei 2020] Pei, J.; Sun, Q.; Gu, N.; Zhao, L.; Fang, X.; Tang, F.; Cao, F. Production of isoorientin and isovitexin from luteolin and apigenin using coupled catalysis of glycosyltransferase and sucrose synthase (2020), Appl. Biochem. Biotechnol., 190, 601-615 .
[Schmoelzer 2016] Schmoelzer, K.; Gutmann, A.; Diricks, M.; Desmet, T.; Nidetzky, B. Sucrose synthase A unique glycosyltransferase for biocatalytic glycosylation process development (2016), Biotechnol. Adv., 34, 88-111 .
[Schmoelzer 2017] Schmoelzer, K.; Lemmerer, M.; Gutmann, A.; Nidetzky, B. Integrated process design for biocatalytic synthesis by a Leloir glycosyltransferase UDP-glucose production with sucrose synthase (2017), Biotechnol. Bioeng., 114, 924-928 .
[Gutmann 2017] Gutmann, A.; Lepak, A.; Diricks, M.; Desmet, T.; Nidetzky, B. Glycosyltransferase cascades for natural product glycosylation Use of plant instead of bacterial sucrose synthases improves the UDP-glucose recycling from sucrose and UDP (2017), Biotechnol. J., 12, 1600557 .
[Pei 2019] Pei, J.; Chen, A.; Zhao, L.; Cao, F.; Li, X.; Xiao, W. Synergistic catalysis of glycosyltransferase and sucrose synthase to produce isoquercitrin through glycosylation of quercetin (2019), Chem. Nat. Compd., 55, 453-457 .
[Fedosejevs 2018] Fedosejevs, E.T.; Feil, R.; Lunn, J.E.; Plaxton, W.C. The signal metabolite trehalose-6-phosphate inhibits the sucrolytic activity of sucrose synthase from developing castor beans (2018), FEBS Lett., 592, 2525-2532 .
[Trobo-Maseda 2020] Trobo-Maseda, L.; H Orrego, A.; Guisan, J.M.; Rocha-Martin, J. Coimmobilization and colocalization of a glycosyltransferase and a sucrose synthase greatly improves the recycling of UDP-glucose Glycosylation of resveratrol 3-O-beta-D-glucoside (2020), Int. J. Biol. Macromol., 157, 510-521 .
[Fan 2019] Fan, C.; Wang, G.; Wang, Y.; Zhang, R.; Wang, Y.; Feng, S.; Luo, K.; Peng, L. Sucrose synthase enhances hull size and grain weight by regulating cell division and starch accumulation in transgenic rice (2019), Int. J. Mol. Sci., 20, 4971 .
[Zhang 2019] Zhang, L.; Gao, Y.; Liu, X.; Guo, F.; Ma, C.; Liang, J.; Feng, X.; Li, C. Mining of sucrose synthases from Glycyrrhiza uralensis and their application in the construction of an efficient UDP-recycling system (2019), J. Agric. Food Chem., 67, 11694-11702 .
[Verma 2018] Verma, E.; Sharma, B.; Singal, H.; Munjal, R. Purification of sucrose synthase from thermotolerant wheat grains and its characterization (2018), J. Environ. Biol., 39, 459-466 .
[Yao 2020] Yao, D.; Gonzales-Vigil, E.; Mansfield, S.D. Arabidopsis sucrose synthase localization indicates a primary role in sucrose translocation in phloem (2020), J. Exp. Bot., 71, 1858-1869 .
[Berahim 2019] Berahim, Z.; Dorairaj, D.; Saud, H.; Ismail, M. Regulation of sucrose synthase and its association with grain filling in spermine-treated rice plant under water deficit (2019), J. Plant Interact., 14, 464-473 .
[Fugate 2019] Fugate, K.K.; Eide, J.D.; Martins, D.N.; Grusak, M.A.; Deckard, E.L.; Finger, F.L. Colocalization of sucrose synthase expression and sucrose storage in the sugarbeet taproot indicates a potential role for sucrose catabolism in sucrose accumulation (2019), J. Plant Physiol., 240, 153016 .
[Daloso 2016] Daloso, D.; Williams, T.; Antunes, W.; Pinheiro, D.; Mueller, C.; Loureiro, M.; Fernie, A. Guard cell-specific upregulation of sucrose synthase 3 reveals that the role of sucrose in stomatal function is primarily energetic (2016), New Phytol., 209, 1470-1483 .
[Zhao 2017] Zhao, C.; Hua, L.; Liu, X.; Li, Y.; Shen, Y.; Guo, J. Sucrose synthase FaSS1 plays an important role in the regulation of strawberry fruit ripening (2017), Plant Growth Regul., 81, 175-181 .
[Chen 2017] Chen, C.; Yuan, Y.; Zhang, C.; Li, H.; Ma, F.; Li, M. Sucrose phloem unloading follows an apoplastic pathway with high sucrose synthase in Actinidia fruit (2017), Plant Sci., 255, 40-50 .
[Bansal 2018] Bansal, R. Cell wall invertase and sucrose synthase regulate sugar metabolism during seed development in isabgol (Plantago ovata Forsk.) (2018), Proc. Natl. Acad. Sci. India: Sect. B Biol. Sci., 88, 73-78 .
[Diricks 2017] Diricks, M.; Gutmann, A.; Debacker, S.; Dewitte, G.; Nidetzky, B.; Desmet, T. Sequence determinants of nucleotide binding in sucrose synthase improving the affinity of a bacterial sucrose synthase for UDP by introducing plant residues (2017), Protein Eng. Des. Sel., 30, 141-148 .
[Kulmer 2017] Kulmer, S.; Gutmann, A.; Lemmerer, M.; Nidetzky, B. Biocatalytic cascade of polyphosphate kinase and sucrose synthase for synthesis of nucleotide-activated derivatives of glucose (2017), Adv. Synth. Catal., 359, 292-301 .
[Chen 2023] Chen, K.; Lin, L.; Ma, R.; Ding, J.; Pan, H.; Tao, Y.; Li, Y.; Jia, H. Identification of sucrose synthase from Micractinium conductrix to favor biocatalytic glycosylation (2023), Front. Microbiol., 14, 1220208.
[Huang 2025] Huang, J.; Xie, B.; Xian, F.; Liu, K.; Yan, Q.; He, Y.; Zhu, L.; Liu, W.; Jiang, Y.; Chen, Y.; Peng, L.; Zhou, Y.; Hu, J. Gibberellin signalling mediates nucleocytoplasmic trafficking of Sucrose Synthase 1 to regulate the drought tolerance in rice (2025), Plant Biotechnol. J., 23, 1909-1926.